Pathway figure: Translational control mechanisms
Paper: Translation regulation in the spinal dorsal horn – A key mechanism for development of chronic pain. Shannon N. Tansley, et al. Neurobiol Pain. 2018 Aug-Dec;4:20-26. PMC6428080, Fig. 1
Possible Homo sapiens genes, matched automatically to the figure's text: EREG, IGF1, IL6, NGF, BDNF, EGFR, IGF1R, IRS1, TSC2, TSC1, RHEB, MTOR, EIF2A, ELF2, ATF4

Caption: Translational control mechanisms. Signaling pathways upstream of translation can be stimulated by activation of several membrane receptors. The activation of these receptors leads to subsequent stimulation of (A) RAS/RAF/ERK pathway and the phosphorylation of eIF4E, and (B) the activation of PI3K/AKT/mTORC1 pathway. mTORC1 phosphorylates and inhibits the translational repressor 4E-BP, resulting in increased eIF4F complex formation, which promotes the recruitment of the ribosome to the cap structure at the 5′ end of the mRNA. This mechanism controls translation of a specific subset of mRNAs. (C) Translation is also regulated via eIF2ɑ pathway, which controls both general translation and translation of mRNAs containing uORFs at their 5′ UTR (e.g. ATF4 and CHOP).
